Relations of Homo sapiens DTYMK in Recon X, through Pathway Commons
The pairs below are inferred automatically from reactions and complexes. Any citations are for those, not for the pair itself.

DTYMK catalyses a step that follows the step catalysed by HMGCR [PMID 9923963, 11306702]; NME1 [PMID 8967971, 10585400]; NME1-NME2 [PMID 8967971, 10585400]; NME2 [PMID 8967971, 10585400]; NME3 [PMID 8967971, 10585400]; NME4 [PMID 8967971, 10585400]; NME5 [PMID 8967971, 10585400]; NME6 [PMID 8967971, 10585400]; NME7 [PMID 8967971, 10585400]; PKLR [PMID 8967971, 10585400]; PKM [PMID 8967971, 10585400]; RRM1 [PMID 14729598]; RRM2 [PMID 14729598]; SLC25A19 [PMID 11226231]; TK1 [PMID 3335503, 8024690]; TK2 [PMID 8024690, 9989599]; TYMS [PMID 2243092, 2656695, 8024690, 14967037].
DTYMK catalyses a step that precedes the step catalysed by DCTD [PMID 7642519, 7685356]; NME1 [PMID 8024690, 8967971, 9924799, 10585400]; NME1-NME2 [PMID 8967971, 10585400]; NME2 [PMID 8024690, 8967971, 9924799, 10585400]; NME3 [PMID 8024690, 8967971, 10585400]; NME4 [PMID 8024690, 8967971, 9098850, 10585400]; NME5 [PMID 8024690, 8967971, 10585400]; NME6 [PMID 8024690, 8967971, 10585400]; NME7 [PMID 8024690, 8967971, 10585400]; NT5C [PMID 4291247, 10899995]; PKLR [PMID 8967971, 10585400]; PKM [PMID 8967971, 10585400]; SLC25A19 [PMID 11226231]; TYMS [PMID 2243092, 14967037].
DTYMK controls consumption of dTDP(3-) [PMID 18469]; dTMP; dUDP(3-) [PMID 18469].
DTYMK controls production of dTDP(3-) [PMID 8024690]; dTMP; dUMP(2-) [PMID 18469].